Candidate Homo sapiens genes, from OCR of the figure and alias matching: ATF4, CTNNB1, ATF6

Caption: Scheme summarizing the observed mechanisms affected by metformin in endometrial cancer cells. Besides AMPK activation, metformin modulates the UPR by activating the PERK/ATF4/CHOP axis and inhibiting the ATF6/GRP78 axis. Furthermore, metformin inhibits the Wnt/β-catenin signaling pathway by reducing β-catenin expression.
Paper: Metformin Dysregulates the Unfolded Protein Response and the WNT/β-Catenin Pathway in Endometrial Cancer Cells through an AMPK-Independent Mechanism. Domenico Conza, et al. Cells. 2021 May;10(5):1067. PMC8147131, F7
Pathway figure: Metformin Dysregulates the Unfolded Protein Response and the WNT/Beta-Catenin Pathway in Endometrial Cancer Cells through an AMPK-Independent Mechanism
